(+)-delta-Cadinene (cpd03829) in ModelSEED biochemistry

formula C15H24, charge 0, mass 204.0; SMILES CC1=C[C@@H]2C(=C(C)CC[C@H]2C(C)C)CC1; InChIKey FUCYIEXQVQJBKY-ZFWWWQNUSA-N

Synonyms: (1S,8aR)-1-isopropyl-4,7-di-methyl-1,2,3,5,6,8a-hexahydronaphthalene; (1S,8aR)-4,7-dimethyl-1-(propan-2-yl)-1,2,3,5,6,8a-hexahydronaphthalene; (1S,8aR)-delta-cadinene; cadina-1(10),4-diene; delta-Cadinene; delta-amorphene

KEGG C06394; MetaCyc CPD-1722; ChEBI 15385

Formed in:
- Farnesyldiphosphate => PPi + (+)-delta-Cadinene (rxn01661, EC 4.2.3.13)
Consumed in:
- (+)-delta-Cadinene => Gossypol (rxn11882)
- 2 (+)-delta-Cadinene => Gossypol (rxn12055)
- NADPH + O2 + H+ + (+)-delta-Cadinene => H2O + NADP + 8-hydroxy-(+)-delta-cadinene (rxn25322, EC 1.14.13.-)
- (+)-delta-Cadinene => 2,7-dihydroxycadalene (rxn25430)
- O2 + (+)-delta-Cadinene + Reduced flavin <=> H2O + H+ + Flavin + 8-hydroxy-(+)-delta-cadinene (rxn40948)